PRKY (Homo sapiens): relations recorded in Comparative Toxicogenomics Database
This database curates links between chemicals and genes. Its gene-to-gene pairs are inferred by rule, often only because both genes are linked to the same chemical, so the cited papers may not show a direct effect.

PRKY has its expression controlled by INS [PMID 28628672].
PRKY is affected by 3-isobutyl-1-methyl-7H-xanthine [PMID 28628672]; 4,4'-sulfonyldiphenol [PMID 28628672, 31601247]; Lactic Acid [PMID 30851411]; Resveratrol [PMID 23557933]; S-(1,2-dichlorovinyl)-L-cysteine [PMID 35811015]; aflatoxin B1 [PMID 21641981]; benzo[a]pyrene [PMID 27901495]; cadmium dichloride [PMID 26472689]; crotonaldehyde [PMID 20471460]; dexamethasone [PMID 28628672]; doxorubicin [PMID 29803840]; ethyl methanesulfonate [PMID 23649840]; formaldehyde [PMID 23649840]; indometacin [PMID 28628672]; methyl methanesulfonate [PMID 23649840]; potassium chromate [PMID 22714537].